MNXR96808: Chloramphenicol transport via diffusion periplasm to cytosol

Reaction: chloramphenicol (MNXM736341) [side 1] = chloramphenicol (MNXM736341) [side 2]
Mass and charge balanced. Transport between compartments.
Compounds:
- chloramphenicol (MNXM736341; chebi:17698), C11H12Cl2N2O5, charge 0, SMILES O=C(N[C@H](CO)[C@H](O)C1=CC=C([N+](=O)[O-])C=C1)C(Cl)Cl

The same reaction in each source database:
- BiGG CMt2ppi (Chloramphenicol transport via diffusion periplasm to cytosol): Chloramphenicol [cytosol] = Chloramphenicol [periplasm]
- BiGG CMtex (Chloramphenicol transport via diffusion (extracellular to periplasm)): Chloramphenicol [periplasm] = Chloramphenicol [extracellular]
- BiGG EX_cm_e (Chloramphenicol exchange): Chloramphenicol [model boundary] = Chloramphenicol [extracellular]
- ModelSEED rxn30461 (chloramphenicol diffusion; CAMt2): Chloramphenicol [outside] = Chloramphenicol [inside]
